TRAIL

Organism: Homo sapiens
Source: NetPath / Institute of Bioinformatics

Steps (the source gives no order; links and order are inferred where one step's product is used by another):

1. Transport
BAX [cytoplasm] => BAX [Mitochondrion]
Evidence (PubMed): 11782443
Leads to: step 2

2. Transport
BAX [Mitochondrion] => BAX [Lysosome]
Evidence (PubMed): 17686764

3. Binding
Participants: TNFSF10, TNFRSF11B
Location: plasma membrane
Evidence (PubMed): 10549288, 9603945

4. Binding
Participants: TNFSF10, TNFRSF10C
Location: plasma membrane
Evidence (PubMed): 10549288, 9325248, 9603945

5. Binding
Participants: BCL10, TNFRSF10A
Location: cytoplasm
Evidence (PubMed): 10400625

6. Transport
CTSB [Lysosome] => CTSB [cytoplasm]
Evidence (PubMed): 17686764

7. Binding
Participants: CASP8, TNFRSF10B:FADD
Location: cytoplasm
Where:
  TNFRSF10B:FADD = complex of TNFRSF10B, FADD
Evidence (PubMed): 15173180, 10894161, 12920112, 11360196, 15485835

8. Binding
Participants: APAF1, CYCS
Evidence (PubMed): 15777244

9. Binding
Participants: RIPK1, IKBKG
Location: cytoplasm
Evidence (PubMed): 16227629

10. Binding
Participants: TNFSF10
Location: extracellular region
Evidence (PubMed): 10866303, 10748154

11. Binding
Participants: TNFRSF10A, CASP8:CASP10:CFLAR
Location: cytoplasm
Where:
  CASP8:CASP10:CFLAR = complex of CASP8, CASP10, CFLAR
Evidence (PubMed): 9325248

12. Binding
Participants: CASP8:CASP10:CFLAR, TNFRSF10B
Location: cytoplasm
Evidence (PubMed): 9325248

13. Binding
Participants: TNFRSF10A, TRADD
Location: cytoplasm
Evidence (PubMed): 9430227

14. Binding
Participants: TNFRSF10B, TNFSF10
Location: plasma membrane
Evidence (PubMed): 10549288, 9325248, 9603945, 10894161

15. Binding
Participants: SRC, CBL
Location: cytoplasm
Evidence (PubMed): 19861161

16. Binding
Participants: TNFSF10, TNFRSF10D
Location: plasma membrane
Evidence (PubMed): 10549288, 9430226

17. Binding
Participants: XIAP, DIABLO
Location: cytoplasm
Evidence (PubMed): 11782443

18. Binding
Participants: FADD, IKBKG
Location: cytoplasm
Evidence (PubMed): 16227629

19. Binding
Participants: TNFRSF10B, DAP3
Location: cytoplasm
Evidence (PubMed): 11376335

20. Transport
BID [cytoplasm] => BID [Mitochondrion]
Evidence (PubMed): 12218097

21. Transport
RELA [cytoplasm] => RELA [Nucleus]
Evidence (PubMed): 16112027

22. Transport
NFKB1 [cytoplasm] => NFKB1 [Nucleus]
Evidence (PubMed): 12615723, 16112027

23. Binding
Participants: TNFRSF10B, FADD
Location: cytoplasm
Evidence (PubMed): 15173180, 9430227, 9430228

24. Binding
Participants: TNFRSF10B
Location: plasma membrane
Evidence (PubMed): 17671978

25. Binding
Participants: TRAF2, FADD
Location: cytoplasm
Evidence (PubMed): 16227629

26. Binding
Participants: TRADD, TNFRSF10B
Location: cytoplasm
Evidence (PubMed): 9430227

27. Binding
Participants: MCL1, VDAC1
Evidence (PubMed): 15637055

28. Binding
Participants: DAP3, TNFRSF10A
Evidence (PubMed): 11376335

29. Binding
Participants: TNFRSF10A:TNFRSF10B, CASP8:FADD
Location: cytoplasm
Where:
  TNFRSF10A:TNFRSF10B = complex of TNFRSF10A, TNFRSF10B
  CASP8:FADD = complex of CASP8, FADD
Evidence (PubMed): 12218097

30. Binding
Participants: CASP8, RIPK1
Location: cytoplasm
Evidence (PubMed): 16227629

31. Binding
Participants: RIPK1, FADD
Location: cytoplasm
Evidence (PubMed): 16227629

32. Binding
Participants: TNFRSF10A, TNFRSF10B
Location: plasma membrane
Evidence (PubMed): 10894161, 16319225, 9430228

33. Binding
Participants: TNFRSF10A, TNFSF10
Location: plasma membrane
Evidence (PubMed): 10485660, 10894161, 9082980

34. Transport
DIABLO [Mitochondrion] => DIABLO [cytoplasm]
Evidence (PubMed): 11585775, 12670926, 11964312

35. Binding
Participants: CASP8, FADD
Location: cytoplasm
Evidence (PubMed): 16227629

36. Binding
Participants: MCL1, BID
Evidence (PubMed): 15637055

37. Binding
Participants: IKBKG, CASP8
Evidence (PubMed): 16227629

38. Binding
Participants: FADD, DAP3
Location: cytoplasm
Evidence (PubMed): 11376335

39. Transport
PDCD8 (AIFM1) [Mitochondrion] => PDCD8 (AIFM1) [cytoplasm]
Evidence (PubMed): 15520213

40. Binding
Participants: BID, BAK1
Evidence (PubMed): 15777244

41. Binding
Participants: TNFRSF10A, FADD
Location: cytoplasm
Evidence (PubMed): 9430227, 9430228

42. Binding
Participants: BID, BAX
Evidence (PubMed): 15777244

43. Binding
Participants: BAK1, MCL1
Evidence (PubMed): 15637055

44. Transport
IRF5 [cytoplasm] => IRF5 [Nucleus]
Evidence (PubMed): 19028697

45. Binding
Participants: CASP8, TRAF2
Location: cytoplasm
Evidence (PubMed): 16227629

46. Transport
CYCS [Mitochondrion] => CYCS [cytoplasm]
Evidence (PubMed): 12670926, 11964312, 16085058

47. Binding
Participants: CASP3, XIAP
Evidence (PubMed): 11585775, 11782443

48. Binding
Participants: TNFRSF10A, RIPK1
Location: cytoplasm
Evidence (PubMed): 11461927, 9430227

49. Binding
Participants: RIPK1, TNFRSF10B
Location: cytoplasm
Evidence (PubMed): 11461927, 9430227

50. Binding
Participants: NGFRAP1 (BEX3), DIABLO
Evidence (PubMed): 15178455

51. Binding
Participants: CASP8, TNFRSF10A:FADD
Location: cytoplasm
Where:
  TNFRSF10A:FADD = complex of TNFRSF10A, FADD
Evidence (PubMed): 10894160, 10894161, 12920112

52. Binding
Participants: RIPK1, TRAF2
Location: cytoplasm
Evidence (PubMed): 16227629

53. Protein cleavage
BID => BID
Location: cytoplasm

54. Phosphorylation
RELA => RELA {phosphorylated}
Location: cytoplasm

55. Protein cleavage
PARP1 => PARP1
Location: cytoplasm
Enzyme or catalyst: CASP3
Evidence (PubMed): 19861161, 11461927, 11964312

56. Phosphorylation
JUN => JUN {phosphorylated}
Location: cytoplasm

57. Phosphorylation
NFKBIA => NFKBIA {O-phospho-serine at 32}
Location: cytoplasm

58. Protein cleavage
CASP8 => CASP8
Enzyme or catalyst: CASP8
Evidence (PubMed): 19861161, 11461927, 11782443, 11964312

59. Phosphorylation
H2AFX (H2AX) => H2AFX (H2AX) {phosphorylated}
Enzyme or catalyst: PRKDC
Evidence (PubMed): 18955500

60. Protein cleavage
CASP7 => CASP7
Location: cytoplasm

61. Phosphorylation
MAPK8 => MAPK8 {phosphorylated}
Location: cytoplasm

62. Phosphorylation
MAP3K7 => MAP3K7 {phosphorylated}
Location: cytoplasm

63. Phosphorylation
MAPK1 => MAPK1 {phosphorylated}

64. Protein cleavage
RIPK1 => RIPK1

65. Protein cleavage
CTNNB1 => CTNNB1
Location: cytoplasm

66. Phosphorylation
MAPK14 => MAPK14 {phosphorylated}

67. Phosphorylation
ATM => ATM {phosphorylated}
Location: cytoplasm

68. Phosphorylation
IRF5 => IRF5 {phosphorylated}
Location: cytoplasm

69. Phosphorylation
CASP2 => CASP2 {O-phospho-serine at 157}
Enzyme or catalyst: CSNK2A1
Evidence (PubMed): 16193064

70. Phosphorylation
CBL => CBL {O4'-phospho-tyrosine at 731}
Location: cytoplasm
Enzyme or catalyst: SRC
Evidence (PubMed): 19861161

71. Phosphorylation
FADD => FADD {phosphorylated}
Location: cytoplasm

72. Phosphorylation
PRKAA1 => PRKAA1 {phosphorylated}
Location: cytoplasm

73. Phosphorylation
AKT1 => AKT1 {phosphorylated}

74. Phosphorylation
MAPK9 => MAPK9 {phosphorylated}
Location: cytoplasm

75. Phosphorylation
CHEK2 => CHEK2 {phosphorylated}
Location: cytoplasm
Enzyme or catalyst: PRKDC
Evidence (PubMed): 18955500

76. Protein cleavage
CASP1 => CASP1

77. Phosphorylation
MAPK3 => MAPK3 {phosphorylated}

78. Protein cleavage
MCL1 => MCL1
Enzyme or catalyst: CASP3
Evidence (PubMed): 15637055

79. Phosphorylation
PRKDC => PRKDC {phosphorylated}
Location: cytoplasm

80. Protein cleavage
CASP3 => CASP3

81. Phosphorylation
CHEK2 => CHEK2 {phosphorylated}
Location: cytoplasm
Enzyme or catalyst: PRKDC
Evidence (PubMed): 18955500

82. Protein cleavage
CASP3 => CASP3
Enzyme or catalyst: CASP8
Evidence (PubMed): 11912124, 11964312

83. Protein cleavage
BID => BID
Enzyme or catalyst: CASP8
Evidence (PubMed): 11782443, 20168333, 11964312, 11360196

84. Ubiquitination
NFKBIA => NFKBIA {ubiquitinated lysine}

85. Phosphorylation
CREB1 => CREB1 {phosphorylated}

Genes (54): AIFM1, AKT1, APAF1, ATM, BAK1, BCL10, BEX3, BID, CASP1, CASP10, CASP2, CASP3, CASP7, CASP8, CBL, CFLAR, CHEK2, CREB1, CSNK2A1, CTNNB1, CTSB, CYCS, DAP3, DIABLO, FADD, H2AX, IKBKG, IRF5, JUN, MAP3K7, MAPK1, MAPK14, MAPK3, MAPK8, MAPK9, MCL1, NFKB1, NFKBIA, PARP1, PRKAA1, PRKDC, RELA, RIPK1, SRC, TNFRSF10A, TNFRSF10B, TNFRSF10C, TNFRSF10D, TNFRSF11B, TNFSF10, TRADD, TRAF2, VDAC1, XIAP
Mammalia genes: Q07814